# BCL6B (BCL6B transcription repressor)

Organism: Homo sapiens
Source: CollecTRI2
Regulator class: DNA-binding transcription factor
Content: signed links from curated resources and from text mining of abstracts (ExTRI2); counts in brackets are statements of an increase or a decrease

Activated targets (6):
- EGR1 (early growth response 1): ExTRI2 (2 up, 0 down); PMID 25909168
- HGF (hepatocyte growth factor): ExTRI2; PMID 25970780
- CDH1 (cadherin 1): ExTRI2 (2 up, 0 down); PMID 25218345, 29393377
- NOX1 (NADPH oxidase 1): ExTRI2; PMID 30940732
- TRPM1 (transient receptor potential cation channel subfamily M member 1): ExTRI2; PMID 25218345
- CD274 (CD274 molecule): ExTRI2; PMID 36963391

Repressed targets (8):
- BCL6 (BCL6 transcription repressor): ExTRI2; PMID 31754389
- CCND1 (cyclin D1): ExTRI2; PMID 29393377
- CD24 (CD24 molecule): ExTRI2; PMID 35048182
- CD47 (CD47 molecule): ExTRI2; PMID 35048182
- IL4 (interleukin 4): CytReg (1 up, 1 down); PMID 11374866
- MMP9 (matrix metallopeptidase 9): ExTRI2; PMID 29393377
- TP53 (tumor protein p53): ExTRI2 (1 up, 1 down); PMID 31754389
- VEGFA (vascular endothelial growth factor A): ExTRI2 (1 up, 1 down); PMID 25218345, 37078291

Targets with no sign in the literature, given a positive sign by the database's default rules (5):
- BCL2L1 (BCL2 like 1): ExTRI2; PMID 33931087
- IFNAR1 (interferon alpha and beta receptor subunit 1): ExTRI2; PMID 35048182
- RB1CC1 (RB1 inducible coiled-coil 1): ExTRI2; PMID 33931087
- BCHE (butyrylcholinesterase): ExTRI2; PMID 34269294
- ALB (albumin): ExTRI2; PMID 34269294
